Regulator: KMT5B (lysine methyltransferase 5B)
Species: Homo sapiens
Database: CollecTRI2
Regulator class: candidate transcription cofactor
Content: signed links from curated resources and from text mining of abstracts (ExTRI2); counts in brackets are statements of an increase or a decrease

Activated targets (4):
- EID3 (EP300 interacting inhibitor of differentiation 3): ExTRI2, SIGNOR (2 up, 0 down); PMID 23720823
- HEPHL1 (hephaestin like 1): ExTRI2; PMID 22357272
- MAPK1 (mitogen-activated protein kinase 1): ExTRI2; PMID 26586479
- MAPK3 (mitogen-activated protein kinase 3): ExTRI2 (2 up, 0 down); PMID 26586479, 27105552

Repressed targets (6):
- CDKN1A (cyclin dependent kinase inhibitor 1A): ExTRI2 (0 up, 3 down); PMID 29616094
- FXN (frataxin): ExTRI2; PMID 33028632
- MYOD1 (myogenic differentiation 1): ExTRI2; PMID 27488816, 26669898
- NR3C1 (nuclear receptor subfamily 3 group C member 1): ExTRI2; PMID 19074285
- PPARG (peroxisome proliferator activated receptor gamma): ExTRI2; PMID 31001581
- SOD3 (superoxide dismutase 3): ExTRI2 (0 up, 2 down); PMID 34247492

Targets with no sign in the literature, given a negative sign by the database's default rules (1):
- HBE1 (hemoglobin subunit epsilon 1): ExTRI2; PMID 26802048
